MNXR150020: 2-trans,6-trans-farnesyl-diphosphate diphosphate-lyase [(1E,4S,5E,7R)-germacra-1(10),5-dien-11-ol-forming]

Reaction: diphosphate + (1E,4S,5E,7R)-germacra-1(10),5-dien-11-ol = (2E,6E)-farnesyl diphosphate + H2O
Mass and charge balanced.
Compounds:
- diphosphate (MNXM11; chebi:33019), HO7P2, charge -3, SMILES [H]OP(=O)([O-])OP(=O)([O-])[O-]
- (1E,4S,5E,7R)-germacra-1(10),5-dien-11-ol (MNXM1363929; chebi:46734), C15H26O, charge 0, SMILES C/C1=C\CC[C@H](C)/C=C/[C@H](C(C)(C)O)CC1
- (2E,6E)-farnesyl diphosphate (MNXM1363833; chebi:175763), C15H25O7P2, charge -3, SMILES CC(C)=CCC/C(C)=C/CC/C(C)=C/COP(=O)([O-])OP(=O)([O-])[O-]
- H2O (WATER; mnx:WATER), H2O, charge 0, SMILES [H]O[H]
EC numbers: 4.2.3.22 (germacradienol synthase)

The same reaction in each source database:
- KEGG R07647 (2-trans,6-trans-farnesyl-diphosphate diphosphate-lyase [(1E,4S,5E,7R)-germacra-1(10),5-dien-11-ol-forming]): trans,trans-Farnesyl diphosphate + H2O <=> (1E,4S,5E,7R)-Germacra-1(10),5-dien-11-ol + Diphosphate
- MetaCyc RXN-8648: (2E,6E)-farnesyl diphosphate + H2O => (1E,4S,5E,7R)-germacra-1(10),5-dien-11-ol + diphosphate
- Rhea 22436: (2E,6E)-farnesyl diphosphate + H2O = (1E,4S,5E,7R)-germacra-1(10),5-dien-11-ol + diphosphate
- ModelSEED rxn07462 (2-trans,6-trans-farnesyl-diphosphate diphosphate-lyase [(1E,4S,5E,7R)-germacra-1(10),5-dien-11-ol-forming]; (2E,6E)-farnesyl-diphosphate diphosphate-lyase [(1E,4S,5E,7R)-germacra-1(10),5-dien-11-ol-forming]; 2-trans,6-trans-farnesyl-diphosphate diphosphate-lyase; R07647; [(1E,4S,5E,7R)-germacra-1(10),5-dien-11-ol-forming]; germacradienol synthase; germacradienol/germacrene-D synthase): H2O + Farnesyldiphosphate = PPi + H+ + Germacradienol
